Curated chemical-gene interactions, Comparative Toxicogenomics Database
Organism: Homo sapiens

Effects on cell and tissue processes:
- the compound affects erythrocyte homeostasis, in Erythrocytes (PMID 17107857)

Compound: bromotrifluoromethane (MeSH C034013)
